Pathway figure: Candidate biomarkers of zervimesine related to AD and neuroinflammation
Paper: Impact of zervimesine on the neuroinflammatory biomarker GFAP and related proteomic molecular correlates in plasma of participants from a phase 2 clinical trial in Alzheimer’s disease. Valentina Di Caro, et al. Alzheimers Res Ther. 2026;18(NA). PMC13182022, F6
Text mining of the figure suggests these Homo sapiens genes: TMEM97, CTSS, LTF, PRNP, B2M, APOA5, PSMB2, PSMA3, PSMB5, GRN, LDLR, IGF2R, PGRMC1, CANX, RAB5B, AP2M1, CLSTN1, ACTB, SAA4, LPL, GFAP, LAMP1, GSN, SERPINB12, ILF2, CSF1R, HLA-A, PRG2, TREML1, EEA1, RAB10, GPX3, HSP90AB1, MPO, LCP2

Caption: Summary of candidate biomarkers of zervimesine related to AD and neuroinflammation. A. Schema to summarize candidate biomarkers of pathway/target engagement related to zervimesine mechanism of action through S2R. Zervimesine (light green) binds S2R/TMEM97 (purple), which is localized on synapses in a complex with the oligomer receptor (prion protein; PRNP) the LDL receptor (LDLR) and PGRMC1. Binding of zervimesine to S2R induces a conformational change in the oligomer receptor complex (blue), disengaging the Aβ oligomers (red) from the synapse. Dark yellow and blue allows indicate directionality for differentially abundant proteins in the low p-tau217 subgroup and mITT population, respectively; two-color arrow indicates differential abundant proteins in both groups, “*”=protein is correlated with GFAP plasma levels. B. Canonical biomarkers (pink font) found to be trending (NfL, Aβ40, Aβ42, brain-derived tau) or affected (GFAP) with zervimesine treatment using targeted assays in either the mITT (blue arrow) or low p-tau217 group (yellow arrow; all decreased) (Fig. 1B schema) in relation to cell type and amyloid pathology (Aβ oligomers and plaques). In the left table, biomarker correlates with GFAP plasma levels in low p-tau217 subgroup (p ≤ 0.05) (left table) and correlates that are differentially abundant (p ≤ 0.05), sorted by p-value, along with pharmacodynamic biomarkers related to immune function identified in the differential abundance analyses in the mITT population and/or p-tau217 subgroup (right table; “ns”= nonsignificant; thus, “-” no Log2FC reported
